Bid: innate immunity interactions
Curated in InnateDB. Organism: Mus musculus.

- Cleavage reaction involving GZMB and Bid (protein cleavage; GZMB as enzyme, Bid as enzyme target). protease assay, PMID 17116752; protease assay, PMID 17179148; protease assay, macrophage, ascites, PMID 17283187
- Cleavage reaction involving Gzmb and Bid (protein cleavage; Gzmb as enzyme, Bid as enzyme target). protease assay, PMID 17116752; protease assay, lymphocyte, lymphoma cell line, PMID 15280543; protease assay, macrophage, ascites, PMID 15569669; protease assay, skeletal muscle myoblast, myoblast cell line, PMID 17179148
- Cleavage reaction involving Gzmb and Bid (protein cleavage; Gzmb as enzyme, Bid as enzyme). protease assay, PMID 17116752; protease assay, lymphocyte, lymphoma cell line, PMID 15280543; protease assay, macrophage, ascites, PMID 15569669; protease assay, skeletal muscle myoblast, myoblast cell line, PMID 17179148
- Complex of 3 interactors (physical association). anti bait coimmunoprecipitation, macrophage, bone marrow, PMID 21552281
- Complex of 4 interactors (physical association). anti bait coimmunoprecipitation, macrophage, bone marrow, PMID 21552281